A KEGG ortholog group

[Pathways]
  Oocyte meiosis (map04114)

[Diseases]
  Spermatogenic failure (H01282)
  Oocyte/zygote/embryo maturation arrest (H01897)

[Functional classification]
  KEGG Orthology (KO) > Brite Hierarchies > Protein families: genetic information processing > Ubiquitin system
  KEGG Orthology (KO) > Brite Hierarchies > Protein families: genetic information processing > Chromosome and associated proteins
  Ubiquitin system > Ubiquitin ligases (E3) > Multi subunit Ring-finger type E3 > SCF complex > Target recognizing subunit (F-box)
  Chromosome and associated proteins > Eukaryotic type > Sister chromatid separation proteins > Early mitotic inhibitors

Name of this ortholog: F-box protein 43
KEGG ortholog K10318
Symbol: FBXO43, EMI2

[Genes in model organisms]
  Homo sapiens (human): FBXO43
  Mus musculus (house mouse): Fbxo43
  Rattus norvegicus (rat): Fbxo43
  Danio rerio (zebrafish): fbxo43

[References]
  Ohe M et al. Emi2 inhibition of the anaphase-promoting complex/cyclosome absolutely requires Emi2 binding via the C-terminal RL tail. Mol Biol Cell 21:905-13 (2010) PMID:20089832
  Schmidt A et al. Xenopus polo-like kinase Plx1 regulates XErp1, a novel inhibitor of APC/C activity. Genes Dev 19:502-13 (2005) PMID:15713843
